disprocynium 24
Homo sapiens, Comparative Toxicogenomics Database, MeSH C103851

Interactions in context:
- disprocynium 24 inhibits the reaction [SLC22A3 protein results in increased uptake of 1-Methyl-4-phenylpyridinium] (PMID 12411423)
